Listeria monocytogenes 10403S: enzymatic reactions outside pathways, EC 1.3

Source: 10403s_RastCyc

Reactions:
- succinate + an oxidized unknown electron acceptor <=> fumarate + an reduced unknown electron acceptor (EC 1.3.99.1; SUCC-FUM-OXRED-RXN)
   enzyme: Fumarate reductase flavoprotein subunit (EC 1.3.99.1), encoded by LMRG_00046
- a trans-2-enoyl-CoA + NADP+ <=> a trans-2,trans-4-dienoyl-CoA + NADPH + H+ (EC 1.3.1.34; RXN-7911)
   enzyme: FIG005754: 2,4-dienoyl-CoA reductase [NADPH] (EC 1.3.1.34), encoded by LMRG_01597, LMRG_00170
- a 2-trans-4-cis-dienoyl-CoA + NADPH <=> a trans-3-enoyl-CoA + NADP+ + H+ (EC 1.3.1.34; RXN-7835)
   enzyme: FIG005754: 2,4-dienoyl-CoA reductase [NADPH] (EC 1.3.1.34), encoded by LMRG_00170, LMRG_01597
- trans-Δ2-decenoyl-CoA + NADP+ <=> H+ + trans-Δ2, cis-Δ4-decadienoyl-CoA + NADPH (EC 1.3.1.34; DIENOYLCOAREDUCT-RXN)
   enzyme: FIG005754: 2,4-dienoyl-CoA reductase [NADPH] (EC 1.3.1.34), encoded by LMRG_00170, LMRG_01597
- (S)-dihydroorotate + oxygen <=> orotate + hydrogen peroxide (EC 1.3.3.1; DIHYDROOROTOX-RXN)
   enzyme: Dihydroorotate dehydrogenase electron transfer subunit (EC 1.3.3.1), encoded by LMRG_00981
   enzyme: FIG001054: Dihydroorotate dehydrogenase, catalytic subunit (EC 1.3.3.1), encoded by LMRG_00980
- a trans-delta2-cis-delta17-C36:2-[acp] + NADH + H+ <=> a cis-delta17-C36:1-[acp] + NAD+ (EC 1.3.1; RXN1G-962)
   enzyme: FIG032108: Enoyl-[acyl-carrier-protein] reductase [NADPH] (EC 1.3.1.10), encoded by LMRG_02762
- a trans-delta2-cis,cis-delta11,23-C42:3-[acp] + NADH + H+ <=> a cis,cis-delta11,23-C42:2-[acp] + NAD+ (EC 1.3.1; RXN1G-196)
   enzyme: FIG032108: Enoyl-[acyl-carrier-protein] reductase [NADPH] (EC 1.3.1.10), encoded by LMRG_02762
- a trans-delta2-cis-delta13-C32:2-[acp] + NADH + H+ <=> a cis-delta13-C32:1-[acp] + NAD+ (EC 1.3.1; RXN1G-299)
   enzyme: FIG032108: Enoyl-[acyl-carrier-protein] reductase [NADPH] (EC 1.3.1.10), encoded by LMRG_02762
- a trans-delta2-cis-delta15-C34:2-[acp] + NADH + H+ <=> a cis-delta15-C34:1-[acp] + NAD+ (EC 1.3.1; RXN1G-396)
   enzyme: FIG032108: Enoyl-[acyl-carrier-protein] reductase [NADPH] (EC 1.3.1.10), encoded by LMRG_02762
- a trans-delta2-cis,cis-delta15,27-C46:3-[acp] + NADH + H+ <=> a cis,cis-delta15,27-C46:2-[acp] + NAD+ (EC 1.3.1; RXN1G-607)
   enzyme: FIG032108: Enoyl-[acyl-carrier-protein] reductase [NADPH] (EC 1.3.1.10), encoded by LMRG_02762
- a trans-delta2-cis-delta9-C28:2-[acp] + NADH + H+ <=> a cis-delta9-C28:1-[acp] + NAD+ (EC 1.3.1; RXN1G-285)
   enzyme: FIG032108: Enoyl-[acyl-carrier-protein] reductase [NADPH] (EC 1.3.1.10), encoded by LMRG_02762
- a trans-delta2-cis,cis-delta17,35-C54:3-[acp] + NADH + H+ <=> a cis,cis-delta17,35-C54:2-[acp] + NAD+ (EC 1.3.1; RXN1G-276)
   enzyme: FIG032108: Enoyl-[acyl-carrier-protein] reductase [NADPH] (EC 1.3.1.10), encoded by LMRG_02762
- a trans-delta2-cis,cis-delta15,33-C52:3-[acp] + NADH + H+ <=> a cis,cis-delta15,33-C52:2-[acp] + NAD+ (EC 1.3.1; RXN1G-1325)
   enzyme: FIG032108: Enoyl-[acyl-carrier-protein] reductase [NADPH] (EC 1.3.1.10), encoded by LMRG_02762
- a trans-delta2-cis,cis-delta19,37-C56:3-[acp] + NADH + H+ <=> a cis,cis-delta19-37-C56:2-[acp] + NAD+ (EC 1.3.1; RXN1G-471)
   enzyme: FIG032108: Enoyl-[acyl-carrier-protein] reductase [NADPH] (EC 1.3.1.10), encoded by LMRG_02762
- a trans-delta2-cis-delta19-C38:2-[acp] + NADH + H+ <=> a cis-delta19-C38:1-[acp] + NAD+ (EC 1.3.1; RXN1G-1130)
   enzyme: FIG032108: Enoyl-[acyl-carrier-protein] reductase [NADPH] (EC 1.3.1.10), encoded by LMRG_02762
- a trans-delta2-cis,cis-9,21-C40:3-[acp] + NADH + H+ <=> a cis,cis-delta9,21-C40:2-[acp] + NAD+ (EC 1.3.1; RXN1G-509)
   enzyme: FIG032108: Enoyl-[acyl-carrier-protein] reductase [NADPH] (EC 1.3.1.10), encoded by LMRG_02762
- a trans-delta2-cis,cis-delta19,31-C50:3-[acp] + NADH + H+ <=> a cis,cis-delta19,31-C50:2-[acp] + NAD+ (EC 1.3.1; RXN1G-1057)
   enzyme: FIG032108: Enoyl-[acyl-carrier-protein] reductase [NADPH] (EC 1.3.1.10), encoded by LMRG_02762
- a trans-delta2-cis,cis-delta21,39-C58:3-[acp] + NADH + H+ <=> a cis,cis-delta21,39-C58:2-[acp] + NAD+ (EC 1.3.1; RXN1G-679)
   enzyme: FIG032108: Enoyl-[acyl-carrier-protein] reductase [NADPH] (EC 1.3.1.10), encoded by LMRG_02762
- a trans-delta2-cis,cis-delta11,29-C48:3-[acp] + NADH + H+ <=> a cis,cis-delta11,29-C48:2-[acp] + NAD+ (EC 1.3.1; RXN1G-915)
   enzyme: FIG032108: Enoyl-[acyl-carrier-protein] reductase [NADPH] (EC 1.3.1.10), encoded by LMRG_02762
- a trans-delta2-cis,cis-delta13,25-C44:3-[acp] + NADH + H+ <=> a cis,cis-delta13,25-C44:2-[acp] + NAD+ (EC 1.3.1; RXN1G-337)
   enzyme: FIG032108: Enoyl-[acyl-carrier-protein] reductase [NADPH] (EC 1.3.1.10), encoded by LMRG_02762
- a trans-delta2-cis,cis-5,17-C36:3-[acp] + NADH + H+ <=> a cis,cis-delta5,17-C36:2-[acp] + NAD+ (EC 1.3.1; RXN1G-193)
   enzyme: FIG032108: Enoyl-[acyl-carrier-protein] reductase [NADPH] (EC 1.3.1.10), encoded by LMRG_02762
- a trans-delta2-cis-delta5-C24:2-[acp] + NADH + H+ <=> a cis-delta5-C24:1-[acp] + NAD+ (EC 1.3.1; RXN1G-171)
   enzyme: FIG032108: Enoyl-[acyl-carrier-protein] reductase [NADPH] (EC 1.3.1.10), encoded by LMRG_02762
- a trans-delta2-cis,cis-delta13,31-C50:3-[acp] + NADH + H+ <=> a cis,cis-delta13,31-C50:2-[acp] + NAD+ (EC 1.3.1; RXN1G-1117)
   enzyme: FIG032108: Enoyl-[acyl-carrier-protein] reductase [NADPH] (EC 1.3.1.10), encoded by LMRG_02762
- a trans-delta2-cis-delta7-C26:2-[acp] + NADH + H+ <=> a cis-delta7-C26:1-[acp] + NAD+ (EC 1.3.1; RXN1G-37)
   enzyme: FIG032108: Enoyl-[acyl-carrier-protein] reductase [NADPH] (EC 1.3.1.10), encoded by LMRG_02762
- a trans-delta2-cis,cis-delta7,25-C44:3-[acp] + NADH + H+ <=> a cis,cis-delta7,25-C44:2-[acp] + NAD+ (EC 1.3.1; RXN1G-468)
   enzyme: FIG032108: Enoyl-[acyl-carrier-protein] reductase [NADPH] (EC 1.3.1.10), encoded by LMRG_02762
- a trans-delta2-cis-cis-delta7-19-C38:3-[acp] + NADH + H+ <=> a cis,cis-delta7,19-C38:2-[acp] + NAD+ (EC 1.3.1; RXN1G-339)
   enzyme: FIG032108: Enoyl-[acyl-carrier-protein] reductase [NADPH] (EC 1.3.1.10), encoded by LMRG_02762
- a trans-delta2-cis-delta11-C30:2-[acp] + NADH + H+ <=> a cis-delta11-C30:1-[acp] + NAD+ (EC 1.3.1; RXN1G-210)
   enzyme: FIG032108: Enoyl-[acyl-carrier-protein] reductase [NADPH] (EC 1.3.1.10), encoded by LMRG_02762
- a trans-delta2-cis,cis-delta17,29-C48:3-[acp] + NADH + H+ <=> a cis,cis-delta17,29-C48:2-[acp] + NAD+ (EC 1.3.1; RXN1G-820)
   enzyme: FIG032108: Enoyl-[acyl-carrier-protein] reductase [NADPH] (EC 1.3.1.10), encoded by LMRG_02762
- an acyl-[acyl-carrier protein] + NAD+ <=> a trans-2-enoyl-[acyl-carrier protein] + NADH + H+ (EC 1.3.1.9; 1.3.1.9-RXN)
   enzyme: FIG007641: Enoyl-[acyl-carrier-protein] reductase [FMN] (EC 1.3.1.9), encoded by LMRG_02783
   enzyme: FIG000524: Enoyl-[acyl-carrier-protein] reductase [NADH] (EC 1.3.1.9), encoded by LMRG_02069
   enzyme: FIG005810: Enoyl-[acyl-carrier-protein] reductase [FMN] (EC 1.3.1.9) homolog, encoded by LMRG_01662
- an acyl-[acyl-carrier protein] + NADP+ <=> a trans-2-enoyl-[acyl-carrier protein] + NADPH + H+ (EC 1.3.1.10; 1.3.1.10-RXN)
   enzyme: FIG032108: Enoyl-[acyl-carrier-protein] reductase [NADPH] (EC 1.3.1.10), encoded by LMRG_02762
- a trans-delta2-cis,cis-delta9,27-C46:3-[acp] + NADH + H+ <=> a cis,cis-delta9,27-C46:2-[acp] + NAD+ (EC 1.3.1; RXN1G-686)
   enzyme: FIG032108: Enoyl-[acyl-carrier-protein] reductase [NADPH] (EC 1.3.1.10), encoded by LMRG_02762
- a trans-delta2-cis,cis-delta5,23-C42:3-[acp] + NADH + H+ <=> a cis,cis-delta5,23-C42:2-[acp] + NAD+ (EC 1.3.1; RXN1G-248)
   enzyme: FIG032108: Enoyl-[acyl-carrier-protein] reductase [NADPH] (EC 1.3.1.10), encoded by LMRG_02762
